Regulator: LMX1A (LIM homeobox transcription factor 1 alpha)
Organism: Homo sapiens
Source: CollecTRI2
Regulator class: DNA-binding transcription factor
Content: signed links from curated resources and from text mining of abstracts (ExTRI2); counts in brackets are statements of an increase or a decrease

Activated targets (32):
- NPHS1 (NPHS1 adhesion molecule, nephrin): ExTRI2; PMID 28059119
- PITX3 (paired like homeodomain 3): ExTRI2, GOA (3 up, 0 down); PMID 19951692, 25380985, 22042773, 26049140
- GRB10 (growth factor receptor bound protein 10): ExTRI2 (2 up, 0 down); PMID 23106268
- CUX2 (cut like homeobox 2): ExTRI2, SIGNOR (4 up, 0 down); PMID 30770393
- FOXA2 (forkhead box A2): ExTRI2; PMID 25380985
- PDX1 (pancreatic and duodenal homeobox 1): ExTRI2; PMID 26635867
- TH (tyrosine hydroxylase): ExTRI2; PMID 27513680, 31317490
- HES5 (hes family bHLH transcription factor 5): ExTRI2; PMID 24194952
- DACH1 (dachshund family transcription factor 1): ExTRI2; PMID 26635867
- HEY1 (hes related family bHLH transcription factor with YRPW motif 1): ExTRI2; PMID 24194952
- CDKN1B (cyclin dependent kinase inhibitor 1B): ExTRI2; PMID 21880902
- SHOX2 (SHOX homeobox 2): ExTRI2; PMID 26635867
- NEUROG2 (neurogenin 2): ExTRI2, GOA (3 up, 0 down); PMID 24172139, 16439212, 21880902
- PAX6 (paired box 6): ExTRI2; PMID 26635867
- EN1 (engrailed homeobox 1): ExTRI2; PMID 25380985
- NES (nestin): ExTRI2; PMID 25460246
- PTPRO (protein tyrosine phosphatase receptor type O): ExTRI2; PMID 28059119
- SLC18A2 (solute carrier family 18 member A2): ExTRI2; PMID 23106268
- ANGPTL4 (angiopoietin like 4): ExTRI2 (2 up, 0 down); PMID 31557193
- TPH1 (tryptophan hydroxylase 1): ExTRI2 (2 up, 0 down); PMID 27287799
- SLITRK2 (SLIT and NTRK like family member 2): ExTRI2; PMID 32075770
- NR4A2 (nuclear receptor subfamily 4 group A member 2): ExTRI2, GOA; PMID 19951692, 24066094, 22042773
- RGS4 (regulator of G protein signaling 4): ExTRI2 (2 up, 0 down); PMID 23106268
- ATOH1 (atonal bHLH transcription factor 1): ExTRI2; PMID 33246067, 36247525
- PAX2 (paired box 2): ExTRI2; PMID 33246067
- WNT1 (Wnt family member 1): ExTRI2, GOA (2 up, 0 down); PMID 19951692, 25747864, 21880902, 22042773
- WT1 (WT1 transcription factor): ExTRI2; PMID 28059119
- INS (insulin): ExTRI2 (2 up, 0 down); PMID 12062816, 9441763, 7698771
- NLRC5 (NLR family CARD domain containing 5): ExTRI2; PMID 31207033
- MSX1 (msh homeobox 1): ExTRI2, GOA, GEREDB (3 up, 0 down); PMID 19951692, 16439212
- LMX1A (LIM homeobox transcription factor 1 alpha): GOA; PMID 19951692
- LMX1B (LIM homeobox transcription factor 1 beta): ExTRI2, GOA (2 up, 0 down); PMID 25380985, 9441763

Repressed targets (13):
- NKX6-1 (NK6 homeobox 1): ExTRI2; PMID 20035737
- BMP4 (bone morphogenetic protein 4): ExTRI2; PMID 19644956
- PLXNC1 (plexin C1): ExTRI2 (0 up, 2 down); PMID 29038581
- AVPR2 (arginine vasopressin receptor 2): ExTRI2; PMID 15148302
- LMO4 (LIM domain only 4): ExTRI2; PMID 29769265
- BMP6 (bone morphogenetic protein 6): ExTRI2; PMID 19644956
- MMP7 (matrix metallopeptidase 7): ExTRI2; PMID 27061089
- SLITRK5 (SLIT and NTRK like family member 5): ExTRI2; PMID 32075770
- CTNNB1 (catenin beta 1): ExTRI2 (0 up, 2 down); PMID 27061089
- TCF7L2 (transcription factor 7 like 2): ExTRI2; PMID 27061089
- HES1 (hes family bHLH transcription factor 1): ExTRI2, NTNU Curated (0 up, 2 down); PMID 21880902
- MYC (MYC proto-oncogene, bHLH transcription factor): ExTRI2 (0 up, 3 down); PMID 31557193
- SOX2 (SRY-box transcription factor 2): ExTRI2; PMID 18985389

Targets with no sign in the literature, given a positive sign by the database's default rules (15):
- PBX1 (PBX homeobox 1): ExTRI2; PMID 24066094
- CALB2 (calbindin 2): ExTRI2; PMID 24066094
- WNT3A (Wnt family member 3A): ExTRI2; PMID 22495882
- ALDOC (aldolase, fructose-bisphosphate C): ExTRI2; PMID 23160833
- PITX2 (paired like homeodomain 2): ExTRI2; PMID 24066094
- SLIT2 (slit guidance ligand 2): ExTRI2; PMID 21880902
- OTX2 (orthodenticle homeobox 2): ExTRI2; PMID 19951692
- POU4F1 (POU class 4 homeobox 1): ExTRI2; PMID 24066094
- FN1 (fibronectin 1): ExTRI2; PMID 32751497
- CORIN (corin, serine peptidase): ExTRI2; PMID 21880902
- PROX1 (prospero homeobox 1): ExTRI2; PMID 18985389
- ASCL1 (achaete-scute family bHLH transcription factor 1): ExTRI2; PMID 22042773
- RSPO2 (R-spondin 2): ExTRI2; PMID 24066094
- IAPP (islet amyloid polypeptide): TFactS
- TP73 (tumor protein p73): ExTRI2; PMID 22495882
